# small nucleolar RNA SNOR113
KEGG ortholog K27174
Symbol: SNOR113

## Genes in model organisms
* Arabidopsis thaliana (thale cress): AT1G07487
